Reaction: a reduced two electron carrier + formyl hopane = bacteriohopanetetrol + Acceptor
Not balanced or not checked.

The same reaction in each source database:
- MetaCyc: formyl hopane + a reduced two electron carrier => bacteriohopanetetrol + an oxidized electron carrier
- ModelSEED: Donor-H2 + formyl hopane = Acceptor + 32,33,34,35-bacteriohopanetetrol

Names: bacteriohopanetetrol synthase

Source identifiers: MetaCyc RXN-13531, ModelSEED rxn45641
MetaNetX MNXR118152
